Cardiolipin
KEGG compound C05980
Also called: Diphosphatidylglycerol; 1',3'-Bis(1,2-diacyl-sn-glycero-3-phospho)-sn-glycerol

[Properties]
  Formula: C13H18O17P2R4

[Reactions]
  Phosphatidylglycerol + CDP-diacylglycerol <=> Cardiolipin + CMP (R02030, EC 2.7.8.41)
  2 Phosphatidylglycerol <=> Cardiolipin + Glycerol (R07390, EC 2.7.8.-)
  Acyl-CoA + Monolysocardiolipin <=> CoA + Cardiolipin (R09037, EC 2.3.1.-)
  Cardiolipin + H2O <=> Monolysocardiolipin + Fatty acid (R09038, EC 3.1.1.-)
  Phosphatidylglycerol + Phosphatidylethanolamine <=> Cardiolipin + Ethanolamine (R11062, EC 2.7.8.-)

[Pathways]
  Glycerophospholipid metabolism (map00564)
  Metabolic pathways (map01100)

[Classification]
  Compounds with biological roles > Lipids > Phospholipids > Glycerophospholipids
  Lipids > GP  Glycerophospholipids > GP12 Glycerophosphoglycerophosphoglycerols > GP1201 Diacylglycerophosphoglycerophosphodiradylglycerols
  Anatomical Therapeutic Chemical (ATC) classification > A ALIMENTARY TRACT AND METABOLISM > A05 BILE AND LIVER THERAPY > A05B LIVER THERAPY, LIPOTROPICS > A05BA Liver therapy > A05BA10 Phospholipids

[Comment]
  Generic compound in reaction hierarchy
  ATC code: A05BA10

[Cross-references]
  PubChem: 8259
  NIKKAJI: J294.528B
